# IscR regulon

Organism: Erwinia carotovora subsp. atroseptica SCRI1043
Source: RegPrecise 3
Regulator type: Transcription factor
Regulation mode: activator (repressor)
Size: 9 genes in 2 operons
Method: comparative genomics reconstruction; positions are relative to the first gene's start codon

Regulated operons:
- iscR-iscS-iscU-iscA-hscB-hscA-fdx-yfhJ. Sites: ATACTTGAGTGTTTTACTCGGTTAA at -105 (score 5.2); ATAGTTGACTAAAACACTCGGGAAT at -80 (score 6.2). Genes: iscR (ECA3238): Iron-sulfur cluster regulator IscR; iscS (ECA3237): Cysteine desulfurase (EC 2.8.1.7), IscS subfamily; iscU (ECA3236): Iron-sulfur cluster assembly scaffold protein IscU; iscA (ECA3235): Iron binding protein IscA for iron-sulfur cluster assembly; hscB (ECA3234): co-chaperone protein HscB; hscA (ECA3233): Chaperone protein HscA; fdx (ECA3232): ferredoxin, 2Fe-2S type, ISC system; yfhJ (ECA3231): putative Fe-S cluster assembly protein.
- nfuA. Site: ATAACCGATAAGTGCAGTCAACTAT at -38 (score 5.6). Genes: nfuA (ECA4134): NfuA Fe-S protein maturation.

Biological process: Iron-sulfur cluster biogenesis
Effector: Iron-sulfur cluster redox state
Regulator family: Rrf2
Regulator locus tag: ECA3238
Regulog: IscR - Enterobacteriales
